Network: PPT1 depalmitoylation of the V0A1 and facilitation V-ATPase assembly
KEGG network element N02045, Homo sapiens
Type: Reference

Definition:
PPT1 -> ATP6V0A1

Steps:
(1) PPT1 activates ATP6V0A1.

Genes:
PPT1; palmitoyl-protein thioesterase 1 isoform 1 precursor (GeneID 5538)
ATP6V0A1; V-type proton ATPase 116 kDa subunit a 1 isoform 1 (GeneID 535)

Network maps:
Lysosome (nt06551)

Pathways:
Lysosome biogenesis (hsa04142)

References:
Yap SQ et al. The converging roles of Batten disease proteins in neurodegeneration and cancer. iScience 24:102337 (2021) doi:10.1016/j.isci.2021.102337
Koster KP and Yoshii A. Depalmitoylation by Palmitoyl-Protein Thioesterase 1 in Neuronal Health and Degeneration. Front Synaptic Neurosci 11:25 (2019) doi:10.3389/fnsyn.2019.00025
